Chlorpyrifos
Carassius auratus, Comparative Toxicogenomics Database, MeSH D004390

Chlorpyrifos results in decreased expression of protein:
- ATP1A1B (PMID 32169701)
- CYP3A (PMID 24190793)

Chlorpyrifos results in decreased activity of protein:
- ACHE (PMID 24190793)

Chlorpyrifos results in increased expression of protein:
- NOS2A (PMID 32169701)

Effects on cell and tissue processes:
- Chlorpyrifos results in decreased maintenance of animal organ identity, in Gills (PMID 32169701)
